Pathway figure: Molecular mechanisms of estrogen signaling in hepatocellular carcinoma (HCC) progression and immune modulation
Paper: Sex disparities in hepatocellular carcinoma immunotherapy: hormonal and genetic influences on treatment efficacy. Lei Song, et al. Front Immunol. 2025;16(NA). PMC12116488, F1
Automatic matches of the figure's words to Homo sapiens gene names (unchecked): NDUFA13, STAT3, SOCS3, STAT6, LCAT

Caption: Molecular mechanisms of estrogen signaling in hepatocellular carcinoma (HCC) progression and immune modulation. (A) YAP signaling and ERα: Estrogen binding to ERα suppresses YAP (Yes-associated protein) signaling in HCC cells. This is achieved by enhancing YAP phosphorylation, preventing its nuclear translocation, and inhibiting downstream oncogenic pathways. The suppression of YAP by ERα contributes to tumor-suppressive effects, highlighting ERα as a potential therapeutic target in HCC. (B) JAK1/STAT3 signaling and ERα: Estrogen binding to ERα modulates the JAK1/STAT3 pathway in HCC cells by stabilizing suppressor of cytokine signaling 3 (SOCS3). Cytokine stimulation activates JAK1, which then phosphorylates STAT3. Phosphorylated STAT3 translocates to the nucleus to regulate target genes involved in inflammation, immune response, and tumor progression. Estrogen’s modulation of this pathway helps control the immune response and liver inflammation, contributing to reduced susceptibility to HCC. Inhibition of STAT3 activation by estrogen enhances anti-tumor immunity and inhibits HCC growth. (C) JAK1/STAT6 signaling and ERβ: In HCC cells, estrogen signaling through ERβ suppresses the JAK1/STAT6 pathway. Cytokine stimulation activates JAK1, which then phosphorylates STAT6, promoting its nuclear translocation and activation of target genes involved in tumor progression and immune suppression. Estrogen’s modulation of the JAK1/STAT6 axis reduces STAT6 activation, leading to a less immunosuppressive tumor microenvironment and enhancing anti-tumor immunity in HCC cells. (D) LCAT signaling and ERα: Estrogen activation of ERα induces the upregulation of lecithin cholesterol acyltransferase (LCAT) in HCC cells, leading to enhanced high-density lipoprotein cholesterol (HDL-C) production. This HDL-C production suppresses cholesterol biosynthesis, inhibiting tumor growth. Furthermore, HDL-C synergizes with lenvatinib, enhancing anti-tumor efficacy. Targeting the LCAT/HDL-C axis may improve immunotherapy and treatment outcomes in HCC
